Candidate Mus musculus genes, from OCR of the figure and alias matching: Trh, Pt, pn, Pd

Caption: Thyrotropin-releasing hormone (TRH) produced in the paraventricular nucleus (PVN) is secreted from the median eminence (ME) and transported to the pituitary via the hypothalamus–hypophyseal portal system. TRH stimulates thyrotrophs to synthesize TSH in the pars distalis (PD) of the pituitary gland by upregulating mRNA levels of TSHA and TSHB. TSH stimulates the thyroid gland to produce thyroid hormones (predominantly the prohormone T4) via the TSH receptor on the thyroid follicle cell membrane. TSH induces most of the essential events in thyroid hormone production. T3 derived from circulating T4 regulates synthesis and release of TRH and pars distalis TSH as part of a negative feedback loop mediated by the thyroid hormone receptor. This regulatory pathway is called the ‘hypothalamic–pituitary–thyroid axis’,. PT, pars tuberalis; PN, pars intermediate; PI, pars nervosa.
Paper: Interconnection between circadian clocks and thyroid function. Keisuke Ikegami, et al. Nat Rev Endocrinol. ;15(10):590-600. PMC7288350, F1
Pathway figure: Hypothalamic–pituitary–thyroid axis
